One subsystem of iECED1_1282, a genome-scale metabolic model of Escherichia coli ED1a: 321 reactions and 214 genes (part 2 of 2).

reaction | equation | compartment | EC | gene rule | PMID
Inosine transport in via proton symport (periplasm) | H+ [periplasm] + Inosine [periplasm] => H+ [cytosol] + Inosine [cytosol] | several | - | nupG [ECED1_3427] | -
Inosine transport in via proton symport (periplasm) | H+ [periplasm] + Inosine [periplasm] <=> H+ [cytosol] + Inosine [cytosol] | several | - | xapB [ECED1_2849] | -
L-leucine transport via ABC system (periplasm) | ATP [cytosol] + H2O [cytosol] + L-Leucine [periplasm] => ADP [cytosol] + H+ [cytosol] + L-Leucine [cytosol] + Phosphate [cytosol] | several | - | (livF [ECED1_4127] and livG [ECED1_4128] and livH [ECED1_4130] and livJ [ECED1_4133] and livM [ECED1_4129]) or (livF [ECED1_4127] and livG [ECED1_4128] and livH [ECED1_4130] and livK [ECED1_4131] and livM [ECED1_4129]) | -
L-leucine reversible transport via proton symport (periplasm) | H+ [periplasm] + L-Leucine [periplasm] <=> H+ [cytosol] + L-Leucine [cytosol] | several | - | brnQ [ECED1_0424] | -
Isethionate transport via ABC system (periplasm) | ATP [cytosol] + H2O [cytosol] + Isethionic acid [periplasm] => ADP [cytosol] + H+ [cytosol] + Isethionic acid [cytosol] + Phosphate [cytosol] | several | - | (tauA [ECED1_0392] and tauB [ECED1_0393] and tauC [ECED1_0394]) or (ssuA [ECED1_0966] and ssuB [ECED1_0963] and ssuC [ECED1_0964]) | -
KDO(2)-lipid IV A transport via ABC system (periplasm) | ATP [cytosol] + H2O [cytosol] + KDO(2)-lipid IV(A) [cytosol] => ADP [cytosol] + H+ [cytosol] + KDO(2)-lipid IV(A) [periplasm] + Phosphate [cytosol] | several | - | msbA [ECED1_0941] | -
Lipoate transport via proton symport (periplasm) | H+ [periplasm] + Lipoate [periplasm] => H+ [cytosol] + Lipoate [cytosol] | several | - | - | -
Maltohexaose transport via ABC system (periplasm) | ATP [cytosol] + H2O [cytosol] + Maltohexaose [periplasm] => ADP [cytosol] + H+ [cytosol] + Maltohexaose [cytosol] + Phosphate [cytosol] | several | - | malE [ECED1_4750] and malF [ECED1_4749] and malG [ECED1_4748] and malK [ECED1_4751] | -
Maltopentaose transport via ABC system (periplasm) | ATP [cytosol] + H2O [cytosol] + Maltopentaose [periplasm] => ADP [cytosol] + H+ [cytosol] + Maltopentaose [cytosol] + Phosphate [cytosol] | several | - | malE [ECED1_4750] and malF [ECED1_4749] and malG [ECED1_4748] and malK [ECED1_4751] | -
Maltotriose transport via ABC system (periplasm) | ATP [cytosol] + H2O [cytosol] + Maltotriose [periplasm] => ADP [cytosol] + H+ [cytosol] + Maltotriose [cytosol] + Phosphate [cytosol] | several | 3.6.3 | malE [ECED1_4750] and malF [ECED1_4749] and malG [ECED1_4748] and malK [ECED1_4751] | -
Methanol reversible transport via diffusion (periplasm) | Methanol [periplasm] <=> Methanol [cytosol] | several | - | none (spontaneous) | -
D-methionine transport via ABC system (periplasm) | ATP [cytosol] + H2O [cytosol] + D-Methionine [periplasm] => ADP [cytosol] + H+ [cytosol] + D-Methionine [cytosol] + Phosphate [cytosol] | several | - | metI [ECED1_0205] and metN [ECED1_0206] and metQ [ECED1_0204] | -
Maltotetraose transport via ABC system (periplasm) | ATP [cytosol] + H2O [cytosol] + Maltotetraose [periplasm] => ADP [cytosol] + H+ [cytosol] + Maltotetraose [cytosol] + Phosphate [cytosol] | several | 3.6.3 | malE [ECED1_4750] and malF [ECED1_4749] and malG [ECED1_4748] and malK [ECED1_4751] | -
Maltose transport via ABC system (periplasm) | ATP [cytosol] + H2O [cytosol] + Maltose [periplasm] => ADP [cytosol] + H+ [cytosol] + Maltose [cytosol] + Phosphate [cytosol] | several | 3.6.3.19 | malE [ECED1_4750] and malF [ECED1_4749] and malG [ECED1_4748] and malK [ECED1_4751] | -
L-methionine S-oxide transport via ABC system (periplasm) | ATP [cytosol] + H2O [cytosol] + L-Methionine Sulfoxide [periplasm] => ADP [cytosol] + H+ [cytosol] + L-Methionine Sulfoxide [cytosol] + Phosphate [cytosol] | several | - | - | -
Maltose transport via PEP:Pyr PTS (periplasm) | Maltose [periplasm] + Phosphoenolpyruvate [cytosol] => Maltose 6'-phosphate [cytosol] + Pyruvate [cytosol] | several | - | crr [ECED1_2861] and malX [ECED1_1821] and ptsH [ECED1_2859] and ptsI [ECED1_2860] | -
L-methionine R-oxide transport via ABC system (periplasm) | ATP [cytosol] + H2O [cytosol] + L-methionine-R-sulfoxide [periplasm] => ADP [cytosol] + H+ [cytosol] + L-methionine-R-sulfoxide [cytosol] + Phosphate [cytosol] | several | - | - | -
Mannose-6-phosphate transport via phosphate antiport (periplasm) | D-Mannose 6-phosphate [periplasm] + 2 Phosphate [cytosol] => D-Mannose 6-phosphate [cytosol] + 2 Phosphate [periplasm] | several | - | uhpT [ECED1_4361] | -
L-methionine transport via ABC system (periplasm) | ATP [cytosol] + H2O [cytosol] + L-Methionine [periplasm] => ADP [cytosol] + H+ [cytosol] + L-Methionine [cytosol] + Phosphate [cytosol] | several | - | metI [ECED1_0205] and metN [ECED1_0206] and metQ [ECED1_0204] | -
D-mannose transport via PEP:Pyr PTS (periplasm) | D-Mannose [periplasm] + Phosphoenolpyruvate [cytosol] => D-Mannose 6-phosphate [cytosol] + Pyruvate [cytosol] | several | - | manX [ECED1_2020] and manY [ECED1_2021] and manZ [ECED1_2022] and ptsH [ECED1_2859] and ptsI [ECED1_2860] | -
Melibiose transport in via antiport (periplasm) | H+ [periplasm] + Melibiose [cytosol] => H+ [cytosol] + Melibiose [periplasm] | several | - | ydeA [ECED1_1656] | -
Mannitol transport via PEP:Pyr PTS (periplasm) | D-Mannitol [periplasm] + Phosphoenolpyruvate [cytosol] => D-Mannitol 1-phosphate [cytosol] + Pyruvate [cytosol] | several | - | mtlA [ECED1_4281] and ptsH [ECED1_2859] and ptsI [ECED1_2860] | -
Manganese (Mn+2) transport in via proton symport (periplasm) | H+ [periplasm] + Manganese [periplasm] => H+ [cytosol] + Manganese [cytosol] | several | - | mntH [ECED1_2838] | -
Methanesulfonate transport via ABC system (periplasm) | ATP [cytosol] + H2O [cytosol] + Methanesulfonate [periplasm] => ADP [cytosol] + H+ [cytosol] + Methanesulfonate [cytosol] + Phosphate [cytosol] | several | - | ssuA [ECED1_0966] and ssuB [ECED1_0963] and ssuC [ECED1_0964] | -
NMN permease (periplasm) | NMN [periplasm] => NMN [cytosol] | several | - | pnuC [ECED1_0712] | -
NMN transport via NMN glycohydrolase (periplasm) | H2O [cytosol] + NMN [periplasm] => H+ [cytosol] + Nicotinamide [cytosol] + Alpha-D-Ribose 5-phosphate [cytosol] | several | 3.2.2.14 | - | -
Nicotinic acid uptake (periplasm) | Nicotinate [periplasm] => Nicotinate [cytosol] | several | - | - | -
Orotate transport via proton symport (2 H) (periplasm) | 2 H+ [periplasm] + Orotate [periplasm] => 2 H+ [cytosol] + Orotate [cytosol] | several | - | dctA [ECED1_4206] | -
Phosphatidate transport via ABC system (n-C12:0, periplasm) | ATP [cytosol] + H2O [cytosol] + 1,2-didodecanoyl-sn-glycerol 3-phosphate [cytosol] => ADP [cytosol] + H+ [cytosol] + 1,2-didodecanoyl-sn-glycerol 3-phosphate [periplasm] + Phosphate [cytosol] | several | - | msbA [ECED1_0941] | -
Phosphatidate transport via ABC system (n-C14:0, periplasm) | ATP [cytosol] + H2O [cytosol] + 1,2-ditetradecanoyl-sn-glycerol 3-phosphate [cytosol] => ADP [cytosol] + H+ [cytosol] + 1,2-ditetradecanoyl-sn-glycerol 3-phosphate [periplasm] + Phosphate [cytosol] | several | - | msbA [ECED1_0941] | -
Phosphatidate transport via ABC system (n-C14:1, periplasm) | ATP [cytosol] + H2O [cytosol] + 1,2-ditetradec-7-enoyl-sn-glycerol 3-phosphate [cytosol] => ADP [cytosol] + H+ [cytosol] + 1,2-ditetradec-7-enoyl-sn-glycerol 3-phosphate [periplasm] + Phosphate [cytosol] | several | - | msbA [ECED1_0941] | -
Phosphatidate transport via ABC system (n-C16:0, periplasm) | ATP [cytosol] + H2O [cytosol] + 1,2-dihexadecanoyl-sn-glycerol 3-phosphate [cytosol] => ADP [cytosol] + H+ [cytosol] + 1,2-dihexadecanoyl-sn-glycerol 3-phosphate [periplasm] + Phosphate [cytosol] | several | - | msbA [ECED1_0941] | -
Phosphatidate transport via ABC system (n-C16:1, periplasm) | ATP [cytosol] + H2O [cytosol] + 1,2-dihexadec-9-enoyl-sn-glycerol 3-phosphate [cytosol] => ADP [cytosol] + H+ [cytosol] + 1,2-dihexadec-9-enoyl-sn-glycerol 3-phosphate [periplasm] + Phosphate [cytosol] | several | - | msbA [ECED1_0941] | -
Phosphatidate transport via ABC system (n-C18:0, periplasm) | ATP [cytosol] + H2O [cytosol] + 1,2-dioctadecanoyl-sn-glycerol 3-phosphate [cytosol] => ADP [cytosol] + H+ [cytosol] + 1,2-dioctadecanoyl-sn-glycerol 3-phosphate [periplasm] + Phosphate [cytosol] | several | - | msbA [ECED1_0941] | -
Phosphatidate transport via ABC system (n-C18:1, periplasm) | ATP [cytosol] + H2O [cytosol] + 1,2-dioctadec-11-enoyl-sn-glycerol 3-phosphate [cytosol] => ADP [cytosol] + H+ [cytosol] + 1,2-dioctadec-11-enoyl-sn-glycerol 3-phosphate [periplasm] + Phosphate [cytosol] | several | - | msbA [ECED1_0941] | -
Phenylacetaldehyde reversible transport via proton symport (periplasm) | H+ [periplasm] + Phenylacetaldehyde [periplasm] <=> H+ [cytosol] + Phenylacetaldehyde [cytosol] | several | - | - | -
Phosphatidylethanolamine transport via ABC system (n-C12:0, periplasm) | ATP [cytosol] + H2O [cytosol] + Phosphatidylethanolamine (didodecanoyl, n-C12:0) [cytosol] => ADP [cytosol] + H+ [cytosol] + Phosphatidylethanolamine (didodecanoyl, n-C12:0) [periplasm] + Phosphate [cytosol] | several | - | msbA [ECED1_0941] | -
Phosphatidylethanolamine transport via ABC system (n-C14:0, periplasm) | ATP [cytosol] + H2O [cytosol] + Phosphatidylethanolamine (ditetradecanoyl, n-C14:0) [cytosol] => ADP [cytosol] + H+ [cytosol] + Phosphatidylethanolamine (ditetradecanoyl, n-C14:0) [periplasm] + Phosphate [cytosol] | several | - | msbA [ECED1_0941] | -
Phosphatidylethanolamine transport via ABC system (n-C14:1, periplasm) | ATP [cytosol] + H2O [cytosol] + Phosphatidylethanolamine (ditetradec-7-enoyl, n-C14:1) [cytosol] => ADP [cytosol] + H+ [cytosol] + Phosphatidylethanolamine (ditetradec-7-enoyl, n-C14:1) [periplasm] + Phosphate [cytosol] | several | - | msbA [ECED1_0941] | -
Phosphatidylethanolamine transport via ABC system (n-C16:0, periplasm) | ATP [cytosol] + H2O [cytosol] + Phosphatidylethanolamine (dihexadecanoyl, n-C16:0) [cytosol] => ADP [cytosol] + H+ [cytosol] + Phosphatidylethanolamine (dihexadecanoyl, n-C16:0) [periplasm] + Phosphate [cytosol] | several | - | msbA [ECED1_0941] | -
Phosphatidylethanolamine transport via ABC system (n-C16:1, periplasm) | ATP [cytosol] + H2O [cytosol] + Phosphatidylethanolamine (dihexadec-9enoyl, n-C16:1) [cytosol] => ADP [cytosol] + H+ [cytosol] + Phosphatidylethanolamine (dihexadec-9enoyl, n-C16:1) [periplasm] + Phosphate [cytosol] | several | - | msbA [ECED1_0941] | -
Phosphatidylethanolamine transport via ABC system (n-C18:0, periplasm) | ATP [cytosol] + H2O [cytosol] + Phosphatidylethanolamine (dioctadecanoyl, n-C18:0) [cytosol] => ADP [cytosol] + H+ [cytosol] + Phosphatidylethanolamine (dioctadecanoyl, n-C18:0) [periplasm] + Phosphate [cytosol] | several | - | msbA [ECED1_0941] | -
Phosphatidylethanolamine transport via ABC system (n-C18:1, periplasm) | ATP [cytosol] + H2O [cytosol] + Phosphatidylethanolamine (dioctadec-11-enoyl, n-C18:1) [cytosol] => ADP [cytosol] + H+ [cytosol] + Phosphatidylethanolamine (dioctadec-11-enoyl, n-C18:1) [periplasm] + Phosphate [cytosol] | several | - | msbA [ECED1_0941] | -
Protoheme transport via ABC system (periplasm) | ATP [cytosol] + H2O [cytosol] + Protoheme [cytosol] => ADP [cytosol] + H+ [cytosol] + Protoheme [periplasm] + Phosphate [cytosol] | several | 3.6.3.41 | ccmA [ECED1_2666] and ccmB [ECED1_2665] and ccmC [ECED1_2664] and ccmD [ECED1_2663] and ccmE [ECED1_2662] | -
L-phenylalanine reversible transport via proton symport (periplasm) | H+ [periplasm] + L-Phenylalanine [periplasm] <=> H+ [cytosol] + L-Phenylalanine [cytosol] | several | - | yddG [ECED1_1623] or aroP [ECED1_0110] or pheP [ECED1_0568] | -
Phosphatidylglycerol transport via ABC system (n-C12:0, periplasm) | ATP [cytosol] + H2O [cytosol] + Phosphatidylglycerol (didodecanoyl, n-C12:0) [cytosol] => ADP [cytosol] + H+ [cytosol] + Phosphatidylglycerol (didodecanoyl, n-C12:0) [periplasm] + Phosphate [cytosol] | several | - | msbA [ECED1_0941] | -
Phosphatidylglycerol transport via ABC system (n-C14:0, periplasm) | ATP [cytosol] + H2O [cytosol] + Phosphatidylglycerol (ditetradecanoyl, n-C14:0) [cytosol] => ADP [cytosol] + H+ [cytosol] + Phosphatidylglycerol (ditetradecanoyl, n-C14:0) [periplasm] + Phosphate [cytosol] | several | - | msbA [ECED1_0941] | -
Phosphatidylglycerol transport via ABC system (n-C14:1, periplasm) | ATP [cytosol] + H2O [cytosol] + Phosphatidylglycerol (ditetradec-7-enoyl, n-C14:1) [cytosol] => ADP [cytosol] + H+ [cytosol] + Phosphatidylglycerol (ditetradec-7-enoyl, n-C14:1) [periplasm] + Phosphate [cytosol] | several | - | msbA [ECED1_0941] | -
Phosphatidylglycerol transport via ABC system (n-C16:0, periplasm) | ATP [cytosol] + H2O [cytosol] + Phosphatidylglycerol (dihexadecanoyl, n-C16:0) [cytosol] => ADP [cytosol] + H+ [cytosol] + Phosphatidylglycerol (dihexadecanoyl, n-C16:0) [periplasm] + Phosphate [cytosol] | several | - | msbA [ECED1_0941] | -
Phosphatidylglycerol transport via ABC system (n-C16:1, periplasm) | ATP [cytosol] + H2O [cytosol] + Phosphatidylglycerol (dihexadec-9-enoyl, n-C16:1) [cytosol] => ADP [cytosol] + H+ [cytosol] + Phosphatidylglycerol (dihexadec-9-enoyl, n-C16:1) [periplasm] + Phosphate [cytosol] | several | - | msbA [ECED1_0941] | -
Phosphatidylglycerol transport via ABC system (n-C18:0, periplasm) | ATP [cytosol] + H2O [cytosol] + Phosphatidylglycerol (dioctadecanoyl, n-C18:0) [cytosol] => ADP [cytosol] + H+ [cytosol] + Phosphatidylglycerol (dioctadecanoyl, n-C18:0) [periplasm] + Phosphate [cytosol] | several | - | msbA [ECED1_0941] | -
Phosphatidylglycerol transport via ABC system (n-C18:1, periplasm) | ATP [cytosol] + H2O [cytosol] + Phosphatidylglycerol (dioctadec-11-enoyl, n-C18:1) [cytosol] => ADP [cytosol] + H+ [cytosol] + Phosphatidylglycerol (dioctadec-11-enoyl, n-C18:1) [periplasm] + Phosphate [cytosol] | several | - | msbA [ECED1_0941] | -
Phosphatidylglycerophosphate transport via ABC system (n-C12:0, periplasm) | ATP [cytosol] + H2O [cytosol] + Phosphatidylglycerophosphate (didodecanoyl, n-C12:0) [cytosol] => ADP [cytosol] + H+ [cytosol] + Phosphatidylglycerophosphate (didodecanoyl, n-C12:0) [periplasm] + Phosphate [cytosol] | several | - | msbA [ECED1_0941] | -
Phosphatidylglycerophosphate transport via ABC system (n-C14:0, periplasm) | ATP [cytosol] + H2O [cytosol] + Phosphatidylglycerophosphate (ditetradecanoyl, n-C14:0) [cytosol] => ADP [cytosol] + H+ [cytosol] + Phosphatidylglycerophosphate (ditetradecanoyl, n-C14:0) [periplasm] + Phosphate [cytosol] | several | - | msbA [ECED1_0941] | -
Phosphatidylglycerophosphate transport via ABC system (n-C14:1, periplasm) | ATP [cytosol] + H2O [cytosol] + Phosphatidylglycerophosphate (ditetradec-7-enoyl, n-C14:1) [cytosol] => ADP [cytosol] + H+ [cytosol] + Phosphatidylglycerophosphate (ditetradec-7-enoyl, n-C14:1) [periplasm] + Phosphate [cytosol] | several | - | msbA [ECED1_0941] | -
Phosphatidylglycerophosphate transport via ABC system (n-C16:0, periplasm) | ATP [cytosol] + H2O [cytosol] + Phosphatidylglycerophosphate (dihexadecanoyl, n-C16:0) [cytosol] => ADP [cytosol] + H+ [cytosol] + Phosphatidylglycerophosphate (dihexadecanoyl, n-C16:0) [periplasm] + Phosphate [cytosol] | several | - | msbA [ECED1_0941] | -
Phosphatidylglycerophosphate transport via ABC system (n-C16:1, periplasm) | ATP [cytosol] + H2O [cytosol] + Phosphatidylglycerophosphate (dihexadec-9-enoyl, n-C16:1) [cytosol] => ADP [cytosol] + H+ [cytosol] + Phosphatidylglycerophosphate (dihexadec-9-enoyl, n-C16:1) [periplasm] + Phosphate [cytosol] | several | - | msbA [ECED1_0941] | -
Phosphatidylglycerophosphate transport via ABC system (n-C18:0, periplasm) | ATP [cytosol] + H2O [cytosol] + Phosphatidylglycerophosphate (dioctadecanoyl, n-C18:0) [cytosol] => ADP [cytosol] + H+ [cytosol] + Phosphatidylglycerophosphate (dioctadecanoyl, n-C18:0) [periplasm] + Phosphate [cytosol] | several | - | msbA [ECED1_0941] | -
Phosphatidylglycerophosphate transport via ABC system (n-C18:1, periplasm) | ATP [cytosol] + H2O [cytosol] + Phosphatidylglycerophosphate (dioctadec-11-enoyl, n-C18:1) [cytosol] => ADP [cytosol] + H+ [cytosol] + Phosphatidylglycerophosphate (dioctadec-11-enoyl, n-C18:1) [periplasm] + Phosphate [cytosol] | several | - | msbA [ECED1_0941] | -
Propanal transport via channel (periplasm) | Propanal [cytosol] <=> Propanal [periplasm] | several | - | - | -
Pantothenate sodium symporter (periplasm) | Sodium [periplasm] + (R)-Pantothenate [periplasm] => Sodium [cytosol] + (R)-Pantothenate [cytosol] | several | - | panF [ECED1_3917] | -
Na+/Propionate symporter (periplasm) | Sodium [periplasm] + Propionate (n-C3:0) [periplasm] => Sodium [cytosol] + Propionate (n-C3:0) [cytosol] | several | - | putP [ECED1_1171] | -
Putrescine transport via ABC system (periplasm) | ATP [cytosol] + H2O [cytosol] + Putrescine [periplasm] => ADP [cytosol] + H+ [cytosol] + Phosphate [cytosol] + Putrescine [cytosol] | several | 3.6.3.31 | (potA [ECED1_1269] and potB [ECED1_1268] and potC [ECED1_1267] and potD [ECED1_1266]) or (ydcS [ECED1_1594] and ydcT [ECED1_1595] and ydcU [ECED1_1596] and ydcV [ECED1_1597]) | -
Putrescine/ornithine antiporter (periplasm) | Ornithine [cytosol] + Putrescine [periplasm] <=> Ornithine [periplasm] + Putrescine [cytosol] | several | - | potE [ECED1_0671] | -
Arginine/ornithine antiporter (periplasm) | L-Arginine [periplasm] + Ornithine [cytosol] <=> L-Arginine [cytosol] + Ornithine [periplasm] | several | - | ydgI [ECED1_1804] | -
Arginine/agmatine antiport (periplasm) | Agmatine [cytosol] + L-Arginine [periplasm] <=> Agmatine [periplasm] + L-Arginine [cytosol] | several | - | adiC [ECED1_4849] | -
L-arginine transport out via proton antiport (cytoplasm to periplasm) | L-Arginine [cytosol] + H+ [periplasm] => L-Arginine [periplasm] + H+ [cytosol] | several | - | argO [ECED1_3378] | -
L-arginine transport via ABC system (periplasm) | L-Arginine [periplasm] + ATP [cytosol] + H2O [cytosol] => ADP [cytosol] + L-Arginine [cytosol] + H+ [cytosol] + Phosphate [cytosol] | several | 3.6.3.21 | (argT [ECED1_2774] and hisM [ECED1_2771] and hisP [ECED1_2770] and hisQ [ECED1_2772]) or (artI [ECED1_0828] and artJ [ECED1_0825] and artM [ECED1_0826] and artP [ECED1_0829] and artQ [ECED1_0827]) | -
Ornithine transport via ABC system (periplasm) | ATP [cytosol] + H2O [cytosol] + Ornithine [periplasm] => ADP [cytosol] + H+ [cytosol] + Ornithine [cytosol] + Phosphate [cytosol] | several | 3.6.3.21 | argT [ECED1_2774] and hisM [ECED1_2771] and hisP [ECED1_2770] and hisQ [ECED1_2772] | -
Putrescine transport in via proton symport | H+ [periplasm] + Putrescine [periplasm] => H+ [cytosol] + Putrescine [cytosol] | several | - | puuP or potE [ECED1_0671] | -
3-phenylpropionate transport via proton symport, reversible (periplasm) | H+ [periplasm] + Phenylpropanoate [periplasm] <=> H+ [cytosol] + Phenylpropanoate [cytosol] | several | - | hcaT [ECED1_2968] | -
Pyridoxamine import | Pyridoxamine [periplasm] => Pyridoxamine [cytosol] | several | - | - | -
L-Prolinylglycine (Pro-Gly) transport via ABC system (periplasm) | ATP [cytosol] + H2O [cytosol] + L-Prolinylglycine [periplasm] => ADP [cytosol] + H+ [cytosol] + Phosphate [cytosol] + L-Prolinylglycine [cytosol] | several | - | dppA [ECED1_4223] and dppB [ECED1_4222] and dppC [ECED1_4221] and dppD [ECED1_4220] and dppF [ECED1_4219] | -
L-proline transport via ABC system (periplasm) | ATP [cytosol] + H2O [cytosol] + L-Proline [periplasm] => ADP [cytosol] + H+ [cytosol] + Phosphate [cytosol] + L-Proline [cytosol] | several | - | proV [ECED1_3132] and proW [ECED1_3133] and proX [ECED1_3134] | -
L-proline reversible transport via proton symport (periplasm) | H+ [periplasm] + L-Proline [periplasm] <=> H+ [cytosol] + L-Proline [cytosol] | several | - | proP [ECED1_4845] | -
Pyridoxine import | Pyridoxine [periplasm] => Pyridoxine [cytosol] | several | - | - | -
Pyridoxal import | Pyridoxal [periplasm] => Pyridoxal [cytosol] | several | - | - | -
Na+/Proline-L symporter (periplasm) | Sodium [periplasm] + L-Proline [periplasm] => Sodium [cytosol] + L-Proline [cytosol] | several | - | putP [ECED1_1171] | -
Quinate transport (periplasm) | Quinate [periplasm] <=> Quinate [cytosol] | several | - | - | -
D-ribose transport via ABC system (periplasm) | ATP [cytosol] + H2O [cytosol] + D-Ribose [periplasm] => ADP [cytosol] + H+ [cytosol] + Phosphate [cytosol] + D-Ribose [cytosol] | several | 3.6.3.17 | (ytfT [ECED1_5086] and ytfQ [ECED1_5084] and ytfR [ECED1_5085] and ytfT [ECED1_5086]) or (rbsA [ECED1_4439] and rbsB [ECED1_4441] and rbsC [ECED1_4440] and rbsD [ECED1_4438]) or (alsA [ECED1_4821] and alsB [ECED1_4822] and alsC [ECED1_4820]) | -
L-rhamnose transport via proton symport (periplasm) | H+ [periplasm] + L-Rhamnose [periplasm] => H+ [cytosol] + L-Rhamnose [cytosol] | several | - | rhaT [ECED1_4609] | -
D-sorbitol transport via PEP:Pyr PTS (periplasm) | Phosphoenolpyruvate [cytosol] + D-Sorbitol [periplasm] => Pyruvate [cytosol] + D-Sorbitol 6-phosphate [cytosol] | several | - | ptsH [ECED1_2859] and ptsI [ECED1_2860] and srlA [ECED1_3151] and srlB [ECED1_3153] and srlE [ECED1_3152] | -
L-serine reversible transport via proton symport (periplasm) | H+ [periplasm] + L-Serine [periplasm] <=> H+ [cytosol] + L-Serine [cytosol] | several | - | sdaC [ECED1_3249] or tdcC [ECED1_3781] | -
L-serine via sodium symport (periplasm) | Sodium [periplasm] + L-Serine [periplasm] => Sodium [cytosol] + L-Serine [cytosol] | several | - | sstT [ECED1_3756] | -
Shikimate transport in via proton symport (periplasm) | H+ [periplasm] + Shikimate [periplasm] => H+ [cytosol] + Shikimate [cytosol] | several | - | shiA [ECED1_2287] | -
Sucrose transport via PEP:Pyr  (periplasm) | Phosphoenolpyruvate [cytosol] + Sucrose [periplasm] => Pyruvate [cytosol] + Sucrose 6-phosphate [cytosol] | several | - | crr [ECED1_2861] and murP [ECED1_2871] and ptsH [ECED1_2859] and ptsI [ECED1_2860] | -
Sulfoacetate transport via ABC system (periplasm) | ATP [cytosol] + H2O [cytosol] + Sulfoacetate [periplasm] => ADP [cytosol] + H+ [cytosol] + Phosphate [cytosol] + Sulfoacetate [cytosol] | several | - | ssuA [ECED1_0966] and ssuB [ECED1_0963] and ssuC [ECED1_0964] | -
D-tartrate transport via proton symport (3 H) (periplasm) | 3 H+ [periplasm] + D-tartrate [periplasm] => 3 H+ [cytosol] + D-tartrate [cytosol] | several | - | dcuB [ECED1_4856] | -
Taurine transport via ABC system (periplasm) | ATP [cytosol] + H2O [cytosol] + Taurine [periplasm] => ADP [cytosol] + H+ [cytosol] + Phosphate [cytosol] + Taurine [cytosol] | several | 3.6.3.36 | tauA [ECED1_0392] and tauB [ECED1_0393] and tauC [ECED1_0394] | -
L-Lyxose transport via proton symport (periplasm) | H+ [periplasm] + L-Lyxose [periplasm] => H+ [cytosol] + L-Lyxose [cytosol] | several | - | rhaT [ECED1_4609] | -
Thiol:disulfide reductase (DsbC) | Protein disulfide isomerase II (oxidized) [periplasm] + Fused thiol:disulfide interchange protein (reduced) [cytosol] => Protein disulfide isomerase II (reduced) [periplasm] + Fused thiol:disulfide interchange protein (oxidized) [cytosol] | several | - | dsbC [ECED1_3352] and dipZ [ECED1_4924] | -
Thiol:disulfide reductase (DsbG) | Fused thiol:disulfide interchange protein (reduced) [cytosol] + Periplasmic disulfide isomerase/thiol-disulphide oxidase (oxidized) [periplasm] => Fused thiol:disulfide interchange protein (oxidized) [cytosol] + Periplasmic disulfide isomerase/thiol-disulphide oxidase (reduced) [periplasm] | several | - | dipZ [ECED1_4924] and dsbG [ECED1_0603] | -
Thymidine transport in via proton symport (periplasm) | H+ [periplasm] + Thymidine [periplasm] => H+ [cytosol] + Thymidine [cytosol] | several | - | nupC [ECED1_2839] or nupG [ECED1_3427] | -
Thymidine transport in via proton symport (periplasm) | H+ [periplasm] + Thymidine [periplasm] <=> H+ [cytosol] + Thymidine [cytosol] | several | - | xapB [ECED1_2849] | -
Thiamine transport via ABC system (periplasm) | ATP [cytosol] + H2O [cytosol] + Thiamin [periplasm] => ADP [cytosol] + H+ [cytosol] + Phosphate [cytosol] + Thiamin [cytosol] | several | - | tbpA [ECED1_0069] and thiP [ECED1_0068] and thiQ [ECED1_0067] | -
Thymine transport out via proton antiport (periplasm) | H+ [periplasm] + Thymine [cytosol] => H+ [cytosol] + Thymine [periplasm] | several | - | - | -
L-tyrosine reversible transport via proton symport (periplasm) | H+ [periplasm] + L-Tyrosine [periplasm] <=> H+ [cytosol] + L-Tyrosine [cytosol] | several | - | yddG [ECED1_1623] or tyrP [ECED1_2175] or aroP [ECED1_0110] or pheP [ECED1_0568] | -
D-Malate transport via proton symport (2 H) (periplasm) | 2 H+ [periplasm] + D-Malate [periplasm] => 2 H+ [cytosol] + D-Malate [cytosol] | several | - | dctA [ECED1_4206] | -
Trehalose transport via PEP:Pyr PTS (periplasm) | Phosphoenolpyruvate [cytosol] + Trehalose [periplasm] => Pyruvate [cytosol] + Alpha,alpha'-Trehalose 6-phosphate [cytosol] | several | 2.7.1.69 | crr [ECED1_2861] and ptsH [ECED1_2859] and ptsI [ECED1_2860] and treB [ECED1_5095] | -
L-tryptophan reversible transport via proton symport (periplasm) | H+ [periplasm] + L-Tryptophan [periplasm] <=> H+ [cytosol] + L-Tryptophan [cytosol] | several | - | mtr [ECED1_3821] or tnaB [ECED1_4400] or yddG [ECED1_1623] or aroP [ECED1_0110] | -
Urea transport via facilitate diffusion (periplasm) | Urea [periplasm] <=> Urea [cytosol] | several | - | glpF [ECED1_4629] | -
Uridine transport in via proton symport (periplasm) | H+ [periplasm] + Uridine [periplasm] => H+ [cytosol] + Uridine [cytosol] | several | - | nupC [ECED1_2839] or nupG [ECED1_3427] | -
Uridine transport in via proton symport (periplasm) | H+ [periplasm] + Uridine [periplasm] <=> H+ [cytosol] + Uridine [cytosol] | several | - | xapB [ECED1_2849] | -
Uracil transport in via proton symport (periplasm) | H+ [periplasm] + Uracil [periplasm] => H+ [cytosol] + Uracil [cytosol] | several | - | uraA [ECED1_2920] | -
Uracil transport in via proton symport (periplasm) | H+ [periplasm] + Uracil [periplasm] <=> H+ [cytosol] + Uracil [cytosol] | several | - | rutG [ECED1_1162] | -
L-valine transport via ABC system (periplasm) | ATP [cytosol] + H2O [cytosol] + L-Valine [periplasm] => ADP [cytosol] + H+ [cytosol] + Phosphate [cytosol] + L-Valine [cytosol] | several | - | livF [ECED1_4127] and livG [ECED1_4128] and livH [ECED1_4130] and livJ [ECED1_4133] and livM [ECED1_4129] | -
L-valine reversible transport via proton symport (periplasm) | H+ [periplasm] + L-Valine [periplasm] <=> H+ [cytosol] + L-Valine [cytosol] | several | - | brnQ [ECED1_0424] or (ygaH [ECED1_3137] and ygaZ [ECED1_3136]) | -
Xanthine transport in via proton symport (periplasm) | H+ [periplasm] + Xanthine [periplasm] => H+ [cytosol] + Xanthine [cytosol] | several | - | yicE [ECED1_4339] or ygfO [ECED1_3342] | -
Xanthine reversible transport (periplasm) | Xanthine [periplasm] <=> Xanthine [cytosol] | several | - | - | -
4-hydroxy-L-threonine transport | 4-Hydroxy-L-threonine [periplasm] + H+ [periplasm] <=> 4-Hydroxy-L-threonine [cytosol] + H+ [cytosol] | several | - | tdcC [ECED1_3781] | -
Xanthosine transport via proton symport (periplasm) | H+ [periplasm] + Xanthosine [periplasm] <=> H+ [cytosol] + Xanthosine [cytosol] | several | - | xapB [ECED1_2849] | -
L-xylulose transport in via proton symport (periplasm) | H+ [periplasm] + L-Xylulose [periplasm] => H+ [cytosol] + L-Xylulose [cytosol] | several | - | yiaM [ECED1_4266] and yiaN [ECED1_4267] and yiaO [ECED1_4268] | -
1-deoxy-d-xyluose transport | 1-deoxy-D-xylulose [periplasm] + H+ [periplasm] => 1-deoxy-D-xylulose [cytosol] + H+ [cytosol] | several | - | - | -
N-Acetyl-D-galactosamine transport via PEP:Pyr PTS  (periplasm) | N-Acetyl-D-galactosamine [periplasm] + Phosphoenolpyruvate [cytosol] => N Acetyl D galactosamine 6 phosphate [cytosol] + Pyruvate [cytosol] | several | - | agaV [ECED1_3795] and ECED1_3796 and ECED1_3797 and ECED1_3798 and agaA [ECED1_3799] | -
L-arabinose transport via ABC system (periplasm) | L-Arabinose [periplasm] + ATP [cytosol] + H2O [cytosol] => ADP [cytosol] + L-Arabinose [cytosol] + H+ [cytosol] + Phosphate [cytosol] | several | 3.6.3.17 | araF [ECED1_2166] and araG [ECED1_2165] and araH [ECED1_2164] | -
L-arabinose transport via proton symport (periplasm) | L-Arabinose [periplasm] + H+ [periplasm] <=> L-Arabinose [cytosol] + H+ [cytosol] | several | - | araE [ECED1_3298] | -
L-arabinose transport via proton antiport (periplasm) | L-Arabinose [cytosol] + H+ [periplasm] => L-Arabinose [periplasm] + H+ [cytosol] | several | - | ydeA [ECED1_1656] | -
Lysine/Cadaverine antiporter (periplasm) | 1,5-Diaminopentane [cytosol] + H+ [periplasm] + L-Lysine [periplasm] => 1,5-Diaminopentane [periplasm] + H+ [cytosol] + L-Lysine [cytosol] | several | - | cadB [ECED1_4868] | -
L-lysine transport out via proton antiport (cytoplasm to periplasm) | H+ [periplasm] + L-Lysine [cytosol] => H+ [cytosol] + L-Lysine [periplasm] | several | - | argO [ECED1_3378] | -
L-lysine transport via ABC system (periplasm) | ATP [cytosol] + H2O [cytosol] + L-Lysine [periplasm] => ADP [cytosol] + H+ [cytosol] + L-Lysine [cytosol] + Phosphate [cytosol] | several | 3.6.3.21 | argT [ECED1_2774] and hisM [ECED1_2771] and hisP [ECED1_2770] and hisQ [ECED1_2772] | -
L-lysine transport in via proton symport (periplasm) | H+ [periplasm] + L-Lysine [periplasm] => H+ [cytosol] + L-Lysine [cytosol] | several | - | lysP [ECED1_2605] | -
Citrate transport out via proton antiport (periplasm) | Citrate [cytosol] + H+ [periplasm] => Citrate [periplasm] + H+ [cytosol] | several | - | - | -
Citrate transport via succinate antiport (periplasm) | Citrate [periplasm] + Succinate [cytosol] => Citrate [cytosol] + Succinate [periplasm] | several | - | citT [ECED1_0609] | -
Succinate transport via proton symport (2 H) (periplasm) | 2 H+ [periplasm] + Succinate [periplasm] => 2 H+ [cytosol] + Succinate [cytosol] | several | - | dctA [ECED1_4206] | -
Succinate:aspartate antiporter (periplasm) | L-Aspartate [periplasm] + Succinate [cytosol] => L-Aspartate [cytosol] + Succinate [periplasm] | several | - | dcuA [ECED1_4926] or dcuB [ECED1_4856] or dcuC [ECED1_0618] | - Closed in the default model.
Succintate transport via proton symport (3 H) (periplasm) | 3 H+ [periplasm] + Succinate [periplasm] => 3 H+ [cytosol] + Succinate [cytosol] | several | - | dcuB [ECED1_4856] or dcuA [ECED1_4926] | -
Succinate transport out via proton antiport (periplasm) | H+ [periplasm] + Succinate [cytosol] => H+ [cytosol] + Succinate [periplasm] | several | - | - | -
Tartrate/succinate antiporter (periplasm) | Succinate [cytosol] + L-tartrate [periplasm] <=> Succinate [periplasm] + L-tartrate [cytosol] | several | - | ygjE [ECED1_3732] | -
Succinate:fumarate antiporter (periplasm) | Fumarate [periplasm] + Succinate [cytosol] => Fumarate [cytosol] + Succinate [periplasm] | several | - | dcuB [ECED1_4856] or dcuC [ECED1_0618] or dcuA [ECED1_4926] | - Closed in the default model.
Succinate:malate antiporter (periplasm) | L-Malate [periplasm] + Succinate [cytosol] => L-Malate [cytosol] + Succinate [periplasm] | several | - | dcuA [ECED1_4926] or dcuB [ECED1_4856] or dcuC [ECED1_0618] | - Closed in the default model.
L-malate transport out via proton antiport (periplasm) | H+ [periplasm] + L-Malate [cytosol] => H+ [cytosol] + L-Malate [periplasm] | several | - | - | -
Malate transport via proton symport (2 H) (periplasm) | 2 H+ [periplasm] + L-Malate [periplasm] => 2 H+ [cytosol] + L-Malate [cytosol] | several | - | dctA [ECED1_4206] | -
Malate transport via proton symport (3 H) (periplasm) | 3 H+ [periplasm] + L-Malate [periplasm] => 3 H+ [cytosol] + L-Malate [cytosol] | several | - | dcuB [ECED1_4856] or dcuA [ECED1_4926] | -
Succinate:D-tartrate antiporter (periplasm) | Succinate [cytosol] + D-tartrate [periplasm] => Succinate [periplasm] + D-tartrate [cytosol] | several | - | dcuB [ECED1_4856] | - Closed in the default model.
D-carnitine transport via ABC system (periplasm) | ATP [cytosol] + D-Carnitine [periplasm] + H2O [cytosol] => ADP [cytosol] + D-Carnitine [cytosol] + H+ [cytosol] + Phosphate [cytosol] | several | - | proV [ECED1_3132] and proW [ECED1_3133] and proX [ECED1_3134] | -
D-carnitine outward transport (H+ antiport) | D-Carnitine [periplasm] + H+ [periplasm] <=> D-Carnitine [cytosol] + H+ [cytosol] | several | - | proP [ECED1_4845] | -
L-carnitine/D-carnitine antiporter (periplasm) | D-Carnitine [cytosol] + L-Carnitine [periplasm] => D-Carnitine [periplasm] + L-Carnitine [cytosol] | several | - | caiT [ECED1_0039] | -
L-cysteine export via ABC system (cytoplasm to periplasm) | ATP [cytosol] + L-Cysteine [cytosol] + H2O [cytosol] => ADP [cytosol] + L-Cysteine [periplasm] + H+ [cytosol] + Phosphate [cytosol] | several | 3.6.3.21 | cydC [ECED1_0860] and cydD [ECED1_0861] | -
L-cysteine uptake via ABC system (periplasm) | ATP [cytosol] + L-Cysteine [periplasm] + H2O [cytosol] => ADP [cytosol] + L-Cysteine [cytosol] + H+ [cytosol] + Phosphate [cytosol] | several | 3.6.3.21 | - | -
L-cysteine export via facilitated transport | L-Cysteine [cytosol] => L-Cysteine [periplasm] | several | - | yfiK [ECED1_3009] or eamA [ECED1_1663] | -
Formate transport via proton symport (uptake only, periplasm) | Formate [periplasm] + H+ [periplasm] => Formate [cytosol] + H+ [cytosol] | several | - | focA [ECED1_0931] | -
Formate transport via diffusion (cytoplasm to periplasm) | Formate [cytosol] => Formate [periplasm] | several | - | focA [ECED1_0931] | -
Glutathione export via ABC system (cytoplasm to periplasm) | ATP [cytosol] + Reduced glutathione [cytosol] + H2O [cytosol] => ADP [cytosol] + Reduced glutathione [periplasm] + H+ [cytosol] + Phosphate [cytosol] | several | - | cydC [ECED1_0860] and cydD [ECED1_0861] | -
Reduced glutathione via ABC system (periplasm) | ATP [cytosol] + Reduced glutathione [periplasm] + H2O [cytosol] => ADP [cytosol] + Reduced glutathione [cytosol] + H+ [cytosol] + Phosphate [cytosol] | several | - | yliA [ECED1_0793] and yliB [ECED1_0794] and yliC [ECED1_0795] and yliD [ECED1_0796] | -
Lactose transport via proton aniport (periplasm) | H+ [periplasm] + Lactose [cytosol] => H+ [cytosol] + Lactose [periplasm] | several | - | ydeA [ECED1_1656] | -
Lactose transport via proton symport (periplasm) | H+ [periplasm] + Lactose [periplasm] <=> H+ [cytosol] + Lactose [cytosol] | several | - | lacY [ECED1_0371] | -
Spermidine transport via ABC system (periplasm) | ATP [cytosol] + H2O [cytosol] + Spermidine [periplasm] => ADP [cytosol] + H+ [cytosol] + Phosphate [cytosol] + Spermidine [cytosol] | several | 3.6.3.31 | (potA [ECED1_1269] and potB [ECED1_1268] and potC [ECED1_1267] and potD [ECED1_1266]) or (ydcS [ECED1_1594] and ydcT [ECED1_1595] and ydcU [ECED1_1596] and ydcV [ECED1_1597]) | -
Spermidine transport out via proton antiport (periplasm) | H+ [periplasm] + Spermidine [cytosol] => H+ [cytosol] + Spermidine [periplasm] | several | - | mdtI [ECED1_1768] and mdtJ [ECED1_1769] | -
L-threonine transport via ABC system (periplasm) | ATP [cytosol] + H2O [cytosol] + L-Threonine [periplasm] => ADP [cytosol] + H+ [cytosol] + Phosphate [cytosol] + L-Threonine [cytosol] | several | - | livF [ECED1_4127] and livG [ECED1_4128] and livH [ECED1_4130] and livJ [ECED1_4133] and livM [ECED1_4129] | -
L-threonine efflux transport via proton antiport (periplasm) | H+ [periplasm] + L-Threonine [cytosol] => H+ [cytosol] + L-Threonine [periplasm] | several | - | rhtC [ECED1_4508] | -
L-threonine reversible transport via proton symport (periplasm) | H+ [periplasm] + L-Threonine [periplasm] <=> H+ [cytosol] + L-Threonine [cytosol] | several | - | tdcC [ECED1_3781] | -
L-threonine  via sodium symport (periplasm) | Sodium [periplasm] + L-Threonine [periplasm] => Sodium [cytosol] + L-Threonine [cytosol] | several | - | sstT [ECED1_3756] | -
D-arabinose transport via proton antiport (periplasm) | D Arabinose [cytosol] + H+ [periplasm] => D Arabinose [periplasm] + H+ [cytosol] | several | - | ydeA [ECED1_1656] | -
D-arabinose transport via proton symport (periplasm) | D Arabinose [periplasm] + H+ [periplasm] <=> D Arabinose [cytosol] + H+ [cytosol] | several | - | araE [ECED1_3298] | -
D-arabinose transport via ABC system (periplasm) | D Arabinose [periplasm] + ATP [cytosol] + H2O [cytosol] => ADP [cytosol] + D Arabinose [cytosol] + H+ [cytosol] + Phosphate [cytosol] | several | - | araF [ECED1_2166] and araG [ECED1_2165] and araH [ECED1_2164] | -

Subsystem: Transport, Inner Membrane